Drug: Pentaerythritol
KEGG drug D08331
Also called: Auxitrans (TN)

## Properties
Formula: C5H12O4
Exact mass: 136.0736
Mol weight: 136.15

## Efficacy
Laxative

## Cross-references
CAS: 115-77-5
PubChem: 96025018
PDB-CCD: 3SY[PDBj]
LigandBox: D08331
NIKKAJI: J5.273F
